Common mechanisms by which the Wnt/Beta-catenin pathway is dysregulated in cancer
Dysregulation of Wnt/β-catenin Signaling in Gastrointestinal Cancers. Bryan D. White, et al. Gastroenterology. ;142(2):219-232. PMC3285553, F2

Common mechanisms by which the Wnt/β-catenin pathway is dysregulated in cancer. (A) Loss-of-function mutations in APC (adenomatous polyposis coli) lead to a breakdown of the destruction complex, accumulation of β-catenin in the cytoplasm, translocation of β-catenin into the nucleus, and constitutive expression of Wnt/β-catenin-dependent genes. (B) Gain-of-function mutations in β-catenin, often occurring in exon 3, prevent its N-terminal phosphorylation thus averting its ubiquitination and degradation. (C) Overexpression of FZD (frizzled) receptors or WNT ligands can lead to increased activation of the pathway. (D) Underexpression of secreted inhibitors of the pathway (i.e., secreted frizzled-related proteins, sFRPs) can also lead to increased sensitivity to Wnt ligands and increased pathway activation.

Automatic matches of the figure's words to Homo sapiens gene names (unchecked): RPSA, LRP1, PTPRA, MVP, FZD1, FZD10, FZD2, FZD3, FZD4, FZD5, FZD6, FZD7, FZD8, FZD9, DVL1, DVL1P1, DVL2, DVL3, AXIN1, AXIN2, GSK3A, GSK3B, CDH1, CSNK1A1, KRT1, CSNK1A1L, CTNNB1, HNF4A, WNT1, WNT2, WNT2B, WNT3, WNT3A, WNT4, WNT6, WNT7A, WNT7B, WNT8A, WNT8B, WNT9A, WNT9B, WNT10A, WNT10B, WNT11, WNT16, WNT5A, WNT5B, APC, PROC
